A compound

Properties:
* Sequence: (Light chain) VVGGLVALRG AHPYIAALYW GHSFCAGSLI APCWVLTAAH CLQDRPAPED LTVVLGQERR NHSCEPCQTL AVRSYRLHEA FSPVSYQHDL ALLRLQEDAD GSCALLSPYV QPVCLPSGAA RPSETTLCQV AGWGHQFEGA EEYASFLQEA QVPFLSLERC SAPDVHGSSI LPGMLCAGFL EGGTDACQGD SGGPLVCEDQ AAERRLTLQG IISWGSGCGD RNKPGVYTDV AYYLAWIREH TVS (Heavy chain) IPPWEAPKEH KYKAEEHTVV LTVTGEPCHF PFQYHRQLYH KCTHKGRPGP QPWCATTPNF DQDQRWGYCL EPKKVKDHCS KHSPCQKGGT CVNMPSGPHC LCPQHLTGNH CQKEKCFEPQ LLRFFHKNEI WYRTEQAAVA RCQCKGPDAH CQRLASQACR TNPCLHGGRC LEVEGHRLCH CPVGYTGAFC DVDTKASCYD GRGLSYRGLA RTTLSGAPCQ PWASEATYRN VTAEQARNWG LGGHAFCRNP DNDIRPWCFV LNRDRLSWEY CDLAQCQTPT QAAPPTPVSP RLHVPLMPAQ PAPPKPQPTT RTPPQSQTPG ALPAKREQPP SLTRNGPLSC GQRLRKSLSS MTR (Disulfide bridge: L114-H340)
* Type: Peptide
* Organism: Homo sapiens

Pathways:
* Complement and coagulation cascades (map04610)

Networks:
* Complement cascade (nt06513)
* Coagulation cascade (nt06514)

Name of this compound: Coagulation factor XIIa
KEGG compound C03379

Cross-references:
* PubChem: 6214
